Pathway figure: Consequences of indoleamine 2,3 dioxygenase (IDO) overexpression on the antitumoral immune response
Paper: Control of the Antitumor Immune Response by Cancer Metabolism. Charlotte Domblides, et al. Cells. 2019 Feb;8(2):104. PMC6406288, F3
Possible Homo sapiens genes, matched automatically to the figure's text: AHR, IFNG, KIT, ETV4

Caption: Consequences of indoleamine 2,3 dioxygenase (IDO) overexpression on the antitumoral immune response. Cancer cells frequently overexpress IDO as a result of its transcriptional upregulation. This can be triggered by (i) cytokines such as IFNγ, as long as lymphocytes are present within the tumor, (ii) the oncogene Kit, or (iii) mutations within the tumor suppressor gene Bin. IFNγ promotes IDO overexpression by activating the Janus kinase/signal transducer and activator of transcription (JAK/STAT) pathway, while Kit and Bin stimulate ETV4 (ETS variant 4), and STAT1 and/or nuclear factor (NF)-κB, respectively. IDO expression levels can also be regulated by an autocrine loop, implying the complex KYN-AhR. Once in the cytosol, IDO mediates the transformation of tryptophan (TRP) into N-formylkynurenine that is then transformed into kynurenine (KYN). IDO overexpression leads to a decrease in the extracellular level of TRP, which limits the action of immune cells: T cells are not proliferating and can’t be activated; and CD3+ cells infiltrate less frequently and the function of NK cells is reduced. Cells other than cancer cells can overexpress IDO, including some immune cells such as MDSCs and DCs/macrophages. The overexpression of IDO in such cells restrains their own immune function (macrophages), suppresses T cells activity (DCs), and induces protumoral cytokines (MDSCs). As a result, in IDO overexpressing tumors, the antitumoral immune response is largely compromised.
